A biochemical reaction

## Equation
D-Galacturonate + NAD+ <=> D-Galactaro-1,5-lactone + NADH + H+

## Compounds
- NAD+ (C00003, C21H28N7O14P2)
- NADH (C00004, C21H29N7O14P2)
- H+ (C00080, H)
- D-Galacturonate (C00333, C6H10O7)
- D-Galactaro-1,5-lactone (C20889, C6H8O7)

## Substrate-product pairs
- NAD+ / NADH (RC00001)
- D-Galacturonate / D-Galactaro-1,5-lactone (RC00066)

## Pathways
- Ascorbate and aldarate metabolism (map00053)
- Metabolic pathways (map01100)

The reaction described above: D-galacturonate:NAD+ 1-oxidoreductase
KEGG reaction R10841

## Enzymes
- 1.2.1.36 retinal dehydrogenase (EC 1.1.1.203)

## Orthologs
- uronate dehydrogenase (udh, K18981)

## Cross-references
- RHEA: 22407
